superpathway of sulfate assimilation and cysteine biosynthesis

Organism: Escherichia coli K-12 MG1655
Source: EcoCyc 27.1

Steps:
[sulfate activation for sulfonation]
1. H+ + sulfate + ATP => adenosine 5'-phosphosulfate + diphosphate (EC 2.7.7.4; SULFATE-ADENYLYLTRANS-RXN)
   enzyme: sulfate adenylyltransferase, encoded by cysN (b2751) + cysD (b2752); evidence: experimental, PMID 2828368. Note: Studies using the hydrolysis-resistant nucleotide analogues AMPCPP and GMPPNP demonstrated that GTP hydrolysis precedes scision of the α-β bond of ATP. Product inhibition studies indicate that PPi release occurs prior to the addition of sulfate and APS formation [PMID 8117661].
2. adenosine 5'-phosphosulfate + ATP => H+ + 3'-phosphoadenylyl-sulfate + ADP (EC 2.7.1.25; ADENYLYLSULFKIN-RXN)
   enzyme: adenylyl-sulfate kinase, encoded by cysC (b2750); cofactors: Mg2+; inhibited by adenosine 5'-phosphosulfate (competitive), 3'-phosphoadenylyl-sulfate, MgADP (competitive), MgADP; Km 3'-phosphoadenylyl-sulfate 370 µM, adenosine 5'-phosphosulfate 0.5 µM, ATP 10 µM, adenosine 5'-phosphosulfate 0.25 µM; evidence: experimental, PMID 1332767, 2549047
[assimilatory sulfate reduction I]
3. 3'-phosphoadenylyl-sulfate + a reduced thioredoxin => adenosine 3',5'-bisphosphate + sulfite + an oxidized thioredoxin + 2 H+ (EC 1.8.4.8; 1.8.4.8-RXN)
   enzyme: phosphoadenosine phosphosulfate reductase, encoded by cysH (b2762); inhibited by adenosine 3',5'-bisphosphate (competitive); Km reduced thioredoxin 2 34.2 µM, reduced thioredoxin 1 13.7 µM, reduced glutaredoxin 1 14.9 µM, 3'-phosphoadenylyl-sulfate 22.5 µM, 3'-phosphoadenylyl-sulfate 10 µM, a reduced thioredoxin 23 µM; kcat 3'-phosphoadenylyl-sulfate 3.5 /s; evidence: experimental, PMID 7588765, 10075658
4. 5 H+ + 3 NADPH + sulfite => 3 H2O + 3 NADP+ + hydrogen sulfide (EC 1.8.1.2; SULFITE-REDUCT-RXN)
   enzyme: assimilatory sulfite reductase (NADPH), encoded by cysI (b2763) + cysJ (b2764); cofactors: [4Fe-4S] iron-sulfur cluster, FAD, FMN, siroheme; inhibited by p-chloromercuriphenylsulfonate, NADP+ (competitive), hydrogen cyanide (competitive), Co2+, arsenite (competitive); Km sulfite 12 µM, NADPH 4.5 µM, sulfite 4.3 µM; evidence: experimental, PMID 8360156. Note: The E. coli B enzyme was first purified and extensively characterized [PMID 14463130, 14085404, 4144254, 4144546, 4150390, 4150391, 4150392, 4150393].
[L-serine biosynthesis]
5. (R)-2-hydroxyglutarate + an oxidized electron acceptor => 2-oxoglutarate + a reduced electron acceptor (EC 1.1.99.39; RXN-14932)
   enzyme: D-2-hydroxyglutarate dehydrogenase, encoded by ydiJ (b1687); cofactors: FAD, [FeS] iron-sulfur cluster; inhibited by Mn2+, Co2+, Zn2+, Ni2+; Km 2-oxoglutarate 83 µM; kcat 2-oxoglutarate 13.9 /s; evidence: experimental, PMID 36144368
   follows step 6
6. 2-oxoglutarate + NADH + H+ <=> (R)-2-hydroxyglutarate + NAD+ (EC 1.1.1.399; KETOGLUTREDUCT-RXN)
   enzyme: 2-oxoglutarate reductase ((R)-2-hydroxyglutarate-forming), encoded by serA (b2913); inhibited by 3-phospho-hydroxypyruvate (competitive), 2-hydroxyglutarate (competitive), glycine (allosteric), L-serine (allosteric), 2-oxoglutarate (competitive), 3-phospho-D-glycerate (noncompetitive); Km 2-oxoglutarate 450 µM, (R)-2-hydroxyglutarate 370 µM, 2-oxoglutarate 88 µM; kcat 2-oxoglutarate 2.1 /s, 2-oxoglutarate 33.3 /s, (R)-2-hydroxyglutarate 0.71 /s; evidence: experimental, PMID 8550422, 9712860, 8798520, 10026144, 10852732, 12199695, 16363798, 31344342. Note: Both D- and L-2-hydroxyglutarate are substrates/products of the enzyme. The Km for D-2-hydroxyglutarate is 370 µM, while the Km for L-2-hydroxyglutarate is 2.9 mM. Kinetics and inhibitors of this reaction have been studied in detail [PMID 8550422].
   follows step 7
7. 3-phospho-D-glycerate + NAD+ <=> H+ + 3-phospho-hydroxypyruvate + NADH (EC 1.1.1.95; PGLYCDEHYDROG-RXN)
   enzyme: D-3-phosphoglycerate dehydrogenase, encoded by serA (b2913); inhibited by L-serine (allosteric), glycine (allosteric); Km 3-phospho-hydroxypyruvate 68 µM, 3-phospho-hydroxypyruvate 3.2 µM, 3-phospho-D-glycerate 1200 µM; kcat 3-phospho-hydroxypyruvate 3.1 /s, 3-phospho-hydroxypyruvate 27.8 /s, 3-phospho-D-glycerate 0.55 /s; evidence: experimental, PMID 8550422, 10026144, 12199695, 18776184, 31303896, 31344342. Note: The E. coli B enzyme was first purified and extensively characterized; e.g. [PMID 4384871, 4296829, 4296830, 4361732, 234462].
8. 3-phospho-hydroxypyruvate + L-glutamate <=> 3-phospho-L-serine + 2-oxoglutarate (EC 2.6.1.52; PSERTRANSAM-RXN)
   enzyme: 3-phosphoserine aminotransferase, encoded by serC (b0907); cofactors: pyridoxal 5'-phosphate; Km 3-phospho-hydroxypyruvate 15 µM, 3-phospho-L-serine 17 µM; evidence: experimental, PMID 3518706, 8706854
9. 3-phospho-L-serine + H2O => L-serine + phosphate (EC 3.1.3.3; RXN0-5114; location: periplasmic space (sensu Gram-negative Bacteria), cytosol)
   enzyme: 3-phospho-L-serine phosphatase, encoded by phoA (b0383); evidence: experimental
   enzyme: phosphoserine phosphatase, encoded by serB (b4388); cofactors: Mg2+; inhibited by L-serine, fluoride; Km 3-phospho-L-serine 97 µM; kcat 3-phospho-L-serine 66 /s; evidence: experimental, PMID 14086727, 16990279. Note: The L isomer of phosphoserine is the preferred substrate [PMID 14086727]. Unfortunately, [PMID 16990279] did not specify the phosphoserine isomer used in their assay.
   enzyme: 3-phosphoserine phosphatase, encoded by aphA (b4055); evidence: experimental, PMID 9011040
[L-cysteine biosynthesis I]
10. L-serine + acetyl-CoA => O-acetyl-L-serine + coenzyme A (EC 2.3.1.30; SERINE-O-ACETTRAN-RXN)
   enzyme: serine acetyltransferase, encoded by cysE (b3607); inhibited by L-serine, L-alanine, glycine (competitive), L-cysteine (competitive); Km acetyl-CoA 560 µM, L-serine 110 µM, O-acetyl-L-serine 7150 µM, coenzyme A 80 µM, acetyl-CoA 200 µM, L-serine 1170 µM; kcat acetyl-CoA 0.068 /s; evidence: experimental, PMID 5332668. Note: Alternative Km values for this reaction include 0.56 mM for serine, and 0.11 mM for acetyl-CoA [PMID 5332668].  This reaction is reversible in vitro [PMID 12627979].
11. O-acetyl-L-serine + hydrogen sulfide => H+ + L-cysteine + acetate (EC 2.5.1.47; ACSERLY-RXN)
   enzyme: O-acetylserine sulfhydrylase, encoded by cysK (b2414); cofactors: pyridoxal 5'-phosphate; Km O-acetyl-L-serine 4800 µM, hydrogen sulfide 6 µM; evidence: experimental, PMID 8663055, 6374031, 10993149, 12640465. Note: Note that the kinetic values listed below are for free O-acetylserine sulfhydrylase A. O-acetylserine sulfhydrylase complexed with serine acetyltransferase (SAT) has a Km for O-acetyl-L-serine of 27 mM and for sulfide of 13 µM. The pH optimum of the enzyme in complex with SAT is shifted towards a more alkaline pH [PMID 10993149].   Nucleophiles that can substitute for sulfide in the β-substitution reaction were determined in [PMID 12640465].  The enzyme described in [PMID 5332668] was purified from E. coli B.
   enzyme: O-acetylserine sulfhydrylase, encoded by cysM (b2421); cofactors: pyridoxal 5'-phosphate; Km O-acetyl-L-serine 1300 µM; kcat O-acetyl-L-serine 24 /s; evidence: experimental, PMID 16546401, 8663055, 17894825, 29379050. Note: The reaction follows a ping-pong bi bi mechanism [PMID 16546401].

Genes (17): cysN, cysD, cysC, cysH, cysI, cysJ, ydiJ, serA, serC, phoA, serB, aphA, cysE, cysK, cysM, trxC, trxA

Identifier: SULFATE-CYS-PWY-1
Pathway class: Sulfur Compound Metabolism
Sub-pathways: L-serine biosynthesis; sulfate activation for sulfonation; L-cysteine biosynthesis I; assimilatory sulfate reduction I
Linked pathways: 3-phospho-D-glycerate -> glycolysis I (from glucose 6-phosphate)

Summary:
Production of L-cysteine rerequires formation of sulfide from sulfate and O--acetyl-L-serine from L-serine. 

3'-Phospho-adenylylsulfate reductase (CysH) is involved in the assimilation of sulfate and catalyzes the reduction of 3'-phospho-adenylylsulfate (PAPS) to sulfite and PAP(adenosine-3',5'-bis--phosphate). As a consequence of this and a subsequent reaction ATP, a high energy adenylate, removed from the cytoplam at the initiation of the cysteine biosynthetic pathway, is returned as the low energy adenylate, AMP.

Mutational studies indicative of significant adenylate sequestration potential within the cysteine biosynthetic pathway. Sulfate assimilation proceeds by the consecutive steps of its import (encoded by cysA), adenylation (encoded by cysD, cysN), and phosphorylation (encoded by cysC), prior to sulfate reduction to sulfite coupled to its release (encoded by cysH). A byproduct of sulfite formation is adenosine-3'-phosphate-5'-phosphosulfate. 

A compromised cysteine biosynthetic pathway can drain adenylate from a cell as initially demonstrated in Salmonella [PMID 4884730]. Salmonella cysH mutants, expected to accumulate adenosine-3'-phosphate-5'-phosphosulfate, pick up a secondary mutational block in any of the earlier cys pathway steps (enocded by cysA, cysD, cysC) upon prolonged storage as slant cultures. CysH encodes 3'-phospho-adenylylsulfate reductase that releases sulfite and PAP (adenosine-3,5-bis-phosphate). Like in the case of histidine biosynthesis, an adenylate drain can be caused if there is not an efficient means to return the substrate PAPS (adenosine-3'-phosphate-5'-phosphosulfate) to the adenylate (ATP, ADP, AMP) pool. Such a reaction, PAP to AMP + Pi, is carried out by adenosine-3'(2'),5'-bisphosphate nucleotidase encoded by cysQ in E. coli [PMID 16682444]. Loss of CysQ activity leads to lithium hypersensitivity and accumulation of PAP in vitro; in addition multicopy cysQ constructs display enhanced lithium resistance [PMID 16682444]. PAP is a competitive, low µM inhibitor of CysH [PMID 7588765].

Moreover, in E. coli about 10% of low level, nalidixic acid resistant transposon insertion mutations cause auxotrophy and reside in either cysH, icdA, metE or purB [PMID 12057966]. It has been suggested that expulsion of substrates (homocysteine in the metE mutant; PAPS in the cysH mutant; isocitrate in the icdA mutant; SAICAR in the purB mutant) is required for low level drug resistance since a functional AcrAB-TolC efflux pump is needed for this phenotype. In fact, these auxotrophic mutants induce synthesis of AcrAB. Perhaps several means to accomplish an adenylate drain exist. Thus in E. coli and Salmonella evidence is found that the accumulation of PAPS is detrimental to the cell, most possibly through the drain of adenylate from the system.
